Organism: Homo sapiens

Complexes listed under this subunit:
HT_SC_Cluster61: YKT6, [this subunit], BNIP1, RINT1, NELFCD, SEC22A, SEC22C, USE1, STX18 [Compleat]

Subunit: SEC22B